EC 3.1.1.96: D-aminoacyl-tRNA deacylase (BRENDA)

Protein:
- Azotobacter vinelandii, Escherichia coli, Homo sapiens, Mus musculus, Escherichia coli K-37 [Rigden 2004, Zheng 2009, Soutourina 2004, Pawar 2017, Calendar 2017]
- dtd (A0A023W421); Bacillus amyloliquefaciens, Bacillus amyloliquefaciens A50 [Geraskina 2015]
- dtd (P0A6M4); Escherichia coli [Ferri-Fioni 2001, Yang 2003]
- dtd (P44814); Haemophilus influenzae, Haemophilus influenzae DSM 11121 [Rigden 2004, Lim 2003]
- dtd (Q5SJQ9), dtd (Q72K35); Thermus thermophilus [Rybak 2015]
- dtd3 (P73335); Synechocystis sp. [Wydau 2009]
- dtdA (O29630); Archaeoglobus fulgidus [Ferri-Fioni 2006]
- dtdA (Q97WI2); Saccharolobus solfataricus, Saccharolobus solfataricus P2 [Ferri-Fioni 2006]
- dtdA (Q9V2R8); Pyrococcus abyssi, Pyrococcus abyssi GE5 / CNCM I-1302 / DSM 25543 [Ferri-Fioni 2006]
- GEK1 (Q9ZPQ3); Arabidopsis thaliana [Wydau 2007]

Natural substrates and products:
- D-aminoacyl-tRNA + H2O -> D-amino acid + tRNA; Escherichia coli, Azotobacter vinelandii, Haemophilus influenzae [Rigden 2004]
- D-aminoacyl-tRNA + H2O -> D-amino acid + tRNA (the enzyme recognize almost all D-aminoacyl-tRNAs instead of only D-Tyr-tRNATyr); Escherichia coli [Yang 2003]
- D-Tyr-tRNA + H2O -> D-Tyr + tRNA; Escherichia coli, Escherichia coli K-37 [Soutourina 2004]
- D-tyrosyl-tRNATyr + H2O -> D-tyrosine + tRNATyr; Synechocystis sp., Thermus thermophilus [Wydau 2009, Rybak 2015]
- D-tyrosyl-tRNATyr + H2O -> D-tyrosine + tRNATyr (the enzyme can recycle misaminoacylated D-Tyr-tRNATyr); Saccharolobus solfataricus, Pyrococcus abyssi, Archaeoglobus fulgidus, Saccharolobus solfataricus P2, Pyrococcus abyssi GE5 / CNCM I-1302 / DSM 25543 [Ferri-Fioni 2006]
- D-tyrosyl-tRNATyr + H2O -> D-tyrosine + tRNATyr (the enzyme is responsible for resistance to the non-canonical amino acid D-tyrosine); Bacillus amyloliquefaciens, Bacillus amyloliquefaciens A50 [Geraskina 2015]
- Gly-tRNAAla + H2O -> Gly + tRNAAla (the enzyme has a crucial role in preventing the accumulation of mischarged Gly-tRNAAla species. The enzyme effectively decouples glycine mischarged on tRNAAla, key cellular role as a glycine deacylator); Escherichia coli [Pawar 2017]
- Gly-tRNAAla + H2O -> Gly + tRNAAla (the enzyme hydrolyzes D-amino acids mistakenly attached to tRNAs and eliminates glycine that has been erroneously coupled to tRNAAla); Escherichia coli [Calendar 2017]

Substrates and products:
- D-aspartyl-tRNAAsp + H2O -> D-aspartate + tRNAAsp (initial rate of hydrolysis is very close to that obtained with D-tyrosyl-tRNATyr); Arabidopsis thaliana [Wydau 2007]
- D-tyrosyl-tRNATyr + H2O -> D-tyrosine + tRNATyr; Saccharolobus solfataricus, Archaeoglobus fulgidus, Saccharolobus solfataricus P2, Bacillus amyloliquefaciens, Bacillus amyloliquefaciens A50 [Ferri-Fioni 2006, Geraskina 2015]
- D-tyrosyl-tRNATyr + H2O -> D-tyrosine + tRNATyr (no activity with L-tyrosyl-tRNATyr and diacetyl-L-Lys-tRNALys); Arabidopsis thaliana [Wydau 2007]
- D-tyrosyl-tRNATyr + H2O -> D-tyrosine + tRNATyr (the initial rate of D-Tyr-tRNATyr deacylation is at least 200fold higher than that of L-Tyr-tRNATyr); Pyrococcus abyssi, Pyrococcus abyssi GE5 / CNCM I-1302 / DSM 25543 [Ferri-Fioni 2006]
- Gly-tRNAAla + H2O -> Gly + tRNAAla; Escherichia coli [Pawar 2017, Calendar 2017]

Metals and ions:
- the zinc association, as revealed by crystal analysis, has no functional significance; Escherichia coli [Ferri-Fioni 2001]
- KCl (200 mM, markedly stimulates hydrolysis of D-Tyr-tRNATyr); Pyrococcus abyssi [Ferri-Fioni 2006]
- Mg2+ (markedly improves initial rate of D-Tyr-tRNATyr hydrolysis. Optimal concentration: 16 mM); Pyrococcus abyssi [Ferri-Fioni 2006]
- Zn2+ (contains 1 Zn2+ per polypeptide chain); Synechocystis sp. [Wydau 2009]
- Zn2+ (contains strongly bound Zn2+); Pyrococcus abyssi [Ferri-Fioni 2006]
- Zn2+ (wild-type the enzyme contains two firmly bound Zn2+); Archaeoglobus fulgidus [Ferri-Fioni 2006]
- Zn2+ (zinc ions are essential to the activity of the protein); Arabidopsis thaliana [Wydau 2007]

Activators (+):
- spermidine (0.8 mM, markedly stimulates hydrolysis of D-Tyr-tRNATyr); Pyrococcus abyssi [Ferri-Fioni 2006]

Inhibitors (-):
- EDTA; Archaeoglobus fulgidus, Pyrococcus abyssi, Arabidopsis thaliana [Ferri-Fioni 2006, Wydau 2007]

KM:
- 0.0008 mM for D-tyrosyl-tRNATyr (pH 7.8, 28°C); Synechocystis sp. [Wydau 2009]
- 0.0011 mM for D-tyrosyl-tRNATyr (pH 7.8, 27°C); Arabidopsis thaliana [Wydau 2007]

kcat:
- 300 s-1 for D-tyrosyl-tRNATyr (pH 7.8, 27°C); Arabidopsis thaliana [Wydau 2007]
- 7.5 s-1 for D-tyrosyl-tRNATyr (pH 7.8, 28°C); Synechocystis sp. [Wydau 2009]

kcat/KM:
- 272700 mM-1 s-1 for D-tyrosyl-tRNATyr (pH 7.8, 27°C); Arabidopsis thaliana [Wydau 2007]
- 9375 mM-1 s-1 for D-tyrosyl-tRNATyr (pH 7.8, 28°C); Synechocystis sp. [Wydau 2009]

Function:
- malfunction (DTD knockout in AlaRS editing-defective background causes pronounced toxicity in Escherichia coli even at low-glycine levels which is alleviated by alanine supplementation); Escherichia coli [Pawar 2017]
- malfunction (inactivation of the corresponding gene (dtd3) renders the growth of Synechocystis sp. hypersensitive to the presence of D-tyrosine); Synechocystis sp. [Wydau 2009]
- malfunction (inactivation of the gene dtd increases the toxicity of several D-amino acids including D-tyrosine, D-tryptophan, and D-aspartic acid); Escherichia coli [Soutourina 2004]
- metabolism (the enzym effectively decouples glycine mischarged on tRNAAla, key cellular role as a glycine deacylator); Escherichia coli [Pawar 2017]
- metabolism (the enzyme hydrolyzes D-amino acids mistakenly attached to tRNAs and eliminates glycine that has been erroneously coupled to tRNAAla); Escherichia coli [Calendar 2017]
- metabolism (the enzyme is responsible for resistance to the non-canonical amino acid D-tyrosine); Bacillus amyloliquefaciens [Geraskina 2015]
- physiological function (the enzyme contributes to the resistance of the cell to D-amino acids by deacylating D-aminoacyl tRNAs at the nuclear pore); Mus musculus, Homo sapiens [Zheng 2009]
- physiological function (the enzyme helps maintain the fidelity of protein synthesis); Haemophilus influenzae [Lim 2003]

Localisation:
- nuclear envelope; Mus musculus [Zheng 2009]
- nuclear envelope (the nuclear pore localization of the enzyme indicates that it may be functioning during tRNA export enriched in the nuclear envelope region); Homo sapiens [Zheng 2009]
- nucleus (treatment of HeLa cells with D-Tyr results in nuclear accumulation of tRNATyr); Homo sapiens [Zheng 2009]

Source tissue:
- central nervous system (most intense expression is observed in hippocampal pyramidal cells, cerebellar Purkinje cells and most layers of the cerebral cortex); Mus musculus [Zheng 2009]
- HeLa cell; Homo sapiens [Zheng 2009]
- neuron (highly expressed in central nervous system neurons); Homo sapiens [Zheng 2009]
- neuron (highly expressed in central nervous system neurons, activity is absent from the white matter); Mus musculus [Zheng 2009]

Variants:
- E137A (in presence of 0.01 mM Zn2+ and 4 mM MgCl2 the enzyme displays an activity 10fold lower than that of the wild type. The mutant enzyme contains onyl one Zn2+); Archaeoglobus fulgidus [Ferri-Fioni 2006]
- E154A (in presence of 0.01 mM Zn2+ and 4 mM MgCl2 mutation reduces activity. The mutant enzyme contains onyl one Zn2+); Archaeoglobus fulgidus [Ferri-Fioni 2006]
- H140A (in presence of 0.01 mM Zn2+ and 4 mM MgCl2 activity of the H140A variant is so small that it can not be detected, even with 70 nM enzyme in the assay); Archaeoglobus fulgidus [Ferri-Fioni 2006]
- H141A (in presence of 0.01 mM Zn2+ and 4 mM MgCl2 variant exhibits the same activity as that of the wild-type protein); Archaeoglobus fulgidus [Ferri-Fioni 2006]
- H197A (in presence of 0.01 mM Zn2+ and 4 mM MgCl2 mutation increases activity); Archaeoglobus fulgidus [Ferri-Fioni 2006]
- H80A (in presence of 0.01 mM Zn2+ and 4 mM MgCl2 mutation reduces activity. The mutant enzyme contains onyl one Zn2+); Archaeoglobus fulgidus [Ferri-Fioni 2006]
- H92A (in presence of 0.01 mM Zn2+ and 4 mM MgCl2 mutation reduces activity); Archaeoglobus fulgidus [Ferri-Fioni 2006]
- S78A (in presence of 0.01 mM Zn2+ and 4 mM MgCl2 mutation reduces activity); Archaeoglobus fulgidus [Ferri-Fioni 2006]
- up (Co2+, Mn2+, and Ni2+ markedly contribute to the expression of the deacylase activity); Synechocystis sp. [Wydau 2009]
- W162A (in presence of 0.01 mM Zn2+ and 4 mM MgCl2 mutation increases activity); Archaeoglobus fulgidus [Ferri-Fioni 2006]
- Y198A (in presence of 0.01 mM Zn2+ and 4 mM MgCl2 variant exhibits the same activity as that of the wild-type protein); Archaeoglobus fulgidus [Ferri-Fioni 2006]

Subunits:
- x * 26959, calculated from sequence; Saccharolobus solfataricus [Ferri-Fioni 2006]
- x * 29258, calculated from sequence; Synechocystis sp. [Wydau 2009]
- x * 30000, SDS-PAGE; Saccharolobus solfataricus [Ferri-Fioni 2006]
- x * 34726, calculated from sequence; Arabidopsis thaliana [Wydau 2007]
- dimer; Escherichia coli, Azotobacter vinelandii, Haemophilus influenzae [Rigden 2004, Lim 2003]
- dimer (2 * 16700, calculated from sequence); Thermus thermophilus [Rybak 2015]
- monomer (1 * 30781, calculated from sequence); Pyrococcus abyssi [Ferri-Fioni 2006]
- monomer (1 * 30907, mass spectrometry, SDS-PAGE); Pyrococcus abyssi [Ferri-Fioni 2006]

Molecular weight:
- 26959 Da (x * 26959, calculated from sequence); Saccharolobus solfataricus [Ferri-Fioni 2006]
- 29258 Da (x * 29258, calculated from sequence); Synechocystis sp. [Wydau 2009]
- 30000 Da (x * 30000, SDS-PAGE); Saccharolobus solfataricus [Ferri-Fioni 2006]
- 30781 Da (1 * 30781, calculated from sequence); Pyrococcus abyssi [Ferri-Fioni 2006]
- 30907 Da (1 * 30907, mass spectrometry, SDS-PAGE); Pyrococcus abyssi [Ferri-Fioni 2006]
- 32000 Da (gel filtration); Thermus thermophilus [Rybak 2015]
- 34726 Da (x * 34726, calculated from sequence); Arabidopsis thaliana [Wydau 2007]
- 35000 Da (gel filtration); Pyrococcus abyssi [Ferri-Fioni 2006]

pH optimum:
- 6.8 (assay at); Synechocystis sp. [Wydau 2009]
- 7.8 (assay at); Escherichia coli, Saccharolobus solfataricus, Pyrococcus abyssi, Arabidopsis thaliana [Ferri-Fioni 2001, Ferri-Fioni 2006, Wydau 2007]

Temperature optimum:
- 28 °C (assay at); Escherichia coli, Synechocystis sp., Arabidopsis thaliana [Ferri-Fioni 2001, Wydau 2009, Wydau 2007]
- 37 °C (assay at); Saccharolobus solfataricus, Pyrococcus abyssi [Ferri-Fioni 2006]

Thermal stability:
- 64 °C (Tm-value); Haemophilus influenzae [Lim 2003]

Storage:
- -20°C, 20 mM Tris-HCl buffer, pH 7.8, containing 60% glycerol and 0.05 mM zinc acetate; Saccharolobus solfataricus, Pyrococcus abyssi [Ferri-Fioni 2006]

Crystal structure:
- the crystal structure is determined at a 1.64 A resolution. Comparison of the structures of the Escherichioa coli enzyme and the enzyme from Haemophilus influenzae together with modeling of the enzyme/D-Tyr-tRNA complex provides the structural basis for a proposed catalytic mechanism and explains the enzyme specificity data; Haemophilus influenzae [Lim 2003]
- vapor diffusion method in hanging drops at 6°C. Crystallographic structure at 1.55 A. The structure corresponds to a beta-barrel closed on one side by a beta-sheet lid. This barrel results from the assembly of the two subunits. Analysis of the structure in relation with sequence homologies in the orthologous family suggests the location of the active sites at the carboxy end of the beta-strands; Escherichia coli [Ferri-Fioni 2001]

Cloning:
- cDNA encoding D-Tyr-tRNATyr-deacylase from Thermus thermophilus is cloned into pProEXHTb vector and successfully expressed in BL21(DE3)pLysS; Thermus thermophilus [Rybak 2015]
- expressed in Escherichia coli; Arabidopsis thaliana [Wydau 2007]
- expression in Escherichia coli; Archaeoglobus fulgidus [Ferri-Fioni 2006]
- expression in Escherichia coli, the archaeal protein forms inclusion bodies; Saccharolobus solfataricus [Ferri-Fioni 2006]
- overexpression in Escherichia coli; Pyrococcus abyssi [Ferri-Fioni 2006]

Application:
- molecular biology (the dtd (yrvI) gene from B. amyloliquefaciensA50, encoding the putative metabolite proofreading enzyme D-tyrosyl-tRNATyr deacylase, is associated with resistance to the non-canonical amino acid D-tyrosine. This gene can be applied as a convenient, small selectable marker for non-antibiotic resistance selection in experiments aimed at genome editing of D-Tyr-sensitive microorganisms); Bacillus amyloliquefaciens [Geraskina 2015]

Names used:
- D-aminoacyl-tRNA deacylase; Arabidopsis thaliana [Wydau 2007]
- D-Tyr-tRNA(Tyr) deacylase; Escherichia coli [Ferri-Fioni 2001]
- D-Tyr-tRNATyr deacylase; Escherichia coli, Azotobacter vinelandii, Haemophilus influenzae, Mus musculus, Homo sapiens, Saccharolobus solfataricus, Pyrococcus abyssi, Archaeoglobus fulgidus, Synechocystis sp. [Rigden 2004, Zheng 2009, Lim 2003, Ferri-Fioni 2006, Wydau 2009, Yang 2003, Soutourina 2004]
- D-Tyr-tRNATyr-deacylase; Thermus thermophilus [Rybak 2015]
- D-tyrosyl-tRNATyr deacylase; Bacillus amyloliquefaciens [Geraskina 2015]
- DTD; Escherichia coli, Azotobacter vinelandii, Haemophilus influenzae, Bacillus amyloliquefaciens [Rigden 2004, Yang 2003, Soutourina 2004, Pawar 2017, Geraskina 2015, Calendar 2017]
- dtd2; Archaeoglobus fulgidus, Saccharolobus solfataricus, Pyrococcus abyssi [Ferri-Fioni 2006]
- DTD3; Synechocystis sp. [Wydau 2009]
- dtdA; Saccharolobus solfataricus, Pyrococcus abyssi [Ferri-Fioni 2006]
- GEK1; Arabidopsis thaliana [Wydau 2007]
- h-DTD; Mus musculus, Homo sapiens [Zheng 2009]
- sll1786; Synechocystis sp. [Wydau 2009]
- SS02234 (locus name); Saccharolobus solfataricus [Ferri-Fioni 2006]
- yrvI; Bacillus amyloliquefaciens [Geraskina 2015]

References:
[Rigden 2004] Rigden, D.J. Archaea recruited D-Tyr-tRNATyr deacylase for editing in Thr-tRNA synthetase (2004), RNA, 10, 1845-1851.
[Zheng 2009] Zheng, G.; Liu, W.; Gong, Y.; Yang, H.; Yin, B.; Zhu, J.; Xie, Y.; Peng, X.; Qiang, B.; Yuan, J. Human D-Tyr-tRNA(Tyr) deacylase contributes to the resistance of the cell to D-amino acids (2009), Biochem. J., 417, 85-94.
[Ferri-Fioni 2001] Ferri-Fioni, M.L.; Schmitt, E.; Soutourina, J.; Plateau, P.; Mechulam, Y.; Blanquet, S. Structure of crystalline D-Tyr-tRNA(Tyr) deacylase. A representative of a new class of tRNA-dependent hydrolases (2001), J. Biol. Chem., 276, 47285-47290.
[Lim 2003] Lim, K.; Tempczyk, A.; Bonander, N.; Toedt, J.; Howard, A.; Eisenstein, E.; Herzberg, O. A catalytic mechanism for D-Tyr-tRNATyr deacylase based on the crystal structure of Hemophilus influenzae HI0670 (2003), J. Biol. Chem., 278, 13496-13502.
[Ferri-Fioni 2006] Ferri-Fioni, M.L.; Fromant, M.; Bouin, A.P.; Aubard, C.; Lazennec, C.; Plateau, P.; Blanquet, S. Identification in archaea of a novel D-Tyr-tRNATyr deacylase (2006), J. Biol. Chem., 281, 27575-27585.
[Wydau 2009] Wydau, S.; van der Rest, G.; Aubard, C.; Plateau, P.; Blanquet, S. Widespread distribution of cell defense against D-aminoacyl-tRNAs (2009), J. Biol. Chem., 284, 14096-14104.
[Wydau 2007] Wydau, S.; Ferri-Fioni, M.L.; Blanquet, S.; Plateau, P. GEK1, a gene product of Arabidopsis thaliana involved in ethanol tolerance, is a D-aminoacyl-tRNA deacylase (2007), Nucleic Acids Res., 35, 930-938.
[Yang 2003] Yang, H.; Zheng, G.; Peng, X.; Qiang, B.; Yuan, J. D-Amino acids and D-Tyr-tRNA(Tyr) deacylase: stereospecificity of the translation machine revisited (2003), FEBS Lett., 552, 95-98.
[Soutourina 2004] Soutourina, O.; Soutourina, J.; Blanquet, S.; Plateau, P. Formation of D-tyrosyl-tRNATyr accounts for the toxicity of D-tyrosine toward Escherichia coli (2004), J. Biol. Chem., 279, 42560-42565.
[Rybak 2015] Rybak, M.; Kovalenko, O.; Kryklyvyi, I.; Tukalo, M. Cloning, expression and purification of D-Tyr-tRNATyr-deacylase from Thermus thermophilus (2015), Biopolym. Cell, 31, 179-186 .
[Pawar 2017] Pawar, K.I.; Suma, K.; Seenivasan, A.; Kuncha, S.K.; Routh, S.B.; Kruparani, S.P.; Sankaranarayanan, R. Role of D-aminoacyl-tRNA deacylase beyond chiral proofreading as a cellular defense against glycine mischarging by AlaRS (2017), eLife, 6, e24001 .
[Geraskina 2015] Geraskina, N.; Butov, I.; Yomantas, Y.; Stoynova, N. The dtd gene from Bacillus amyloliquefaciens encodes a putative D-tyrosyl-tRNATyr deacylase and is a selectable marker for Bacillus subtilis (2015), Microbiol. Res., 171, 90-96 .
[Calendar 2017] Calendar, R. D-Tyrosyl-tRNA deacylase A new function (2017), Trends Biochem. Sci., 42, 684-686 .